Organism: Serratia proteamaculans (strain 568)

Regulator: Arginine repressor, gene argR (Spro_0468), UniProt A8G8Y6
  Location: Cytoplasm
  Function: Regulates arginine biosynthesis genes.

Sub-pathway: L-arginine from L-ornithine and carbamoyl phosphate
Step 2 of 3: Argininosuccinate synthase, gene argG (Spro_4779), UniProt A8GL82, EC 6.3.4.5
  L-citrulline + L-aspartate + ATP = 2-(N(omega)-L-arginino)succinate + AMP + diphosphate + H(+) [RHEA:10932]
  Location: Cytoplasm
  Evidence for the pathway: by sequence model
Step 3 of 3: Argininosuccinate lyase, gene argH (Spro_4778), UniProt A8GL81, EC 4.3.2.1
  2-(N(omega)-L-arginino)succinate = fumarate + L-arginine [RHEA:24020]
  Location: Cytoplasm
  Evidence for the pathway: by sequence model

Sub-pathway: N(2)-acetyl-L-ornithine from L-glutamate
Step 1 of 4: Amino-acid acetyltransferase, gene argA (Spro_3812), UniProt A8GIG8, EC 2.3.1.1
  L-glutamate + acetyl-CoA = N-acetyl-L-glutamate + CoA + H(+) [RHEA:24292]
  Location: Cytoplasm
  Evidence for the pathway: by sequence model
Step 2 of 4: Acetylglutamate kinase, gene argB (Spro_4780), UniProt A8GL83, EC 2.7.2.8
  N-acetyl-L-glutamate + ATP = N-acetyl-L-glutamyl 5-phosphate + ADP [RHEA:14629]
  Location: Cytoplasm
  Function: Catalyzes the ATP-dependent phosphorylation of N-acetyl-L-glutamate.
  Evidence for the pathway: by sequence model

Pathway: L-arginine biosynthesis (amino-acid biosynthesis) in Serratia proteamaculans (strain 568).
